Mir30a (MGI:MGI:2676907)
Organism: Mus musculus
Type: Gene Ontology causal activity model

Annotated activities:
- Mir30a acts causally upstream of or within miRNA-mediated post-transcriptional gene silencing (input Tnrc6a) [PMID 19185580]
- Mir30a acts causally upstream of or within myelination [PMID 20805985]
- Mir30a acts causally upstream of or within long-term synaptic potentiation [PMID 25858512]
- Mir30a acts causally upstream of or within miRNA-mediated post-transcriptional gene silencing (input Ak1) [PMID 19185580]
- Mir30a acts causally upstream of or within cellular response to ethanol [PMID 19091803]
- Mir30a acts causally upstream of or within ossification [PMID 25751060]
- Mir30a acts causally upstream of or within response to bacterium [PMID 24205035]
- Mir30a acts causally upstream of or within common bile duct development [PMID 19185580]
- Mir30a acts causally upstream of or within cellular response to amino acid stimulus (occurs in liver) [PMID 20548288]
- Mir30a acts causally upstream of or within intrahepatic bile duct development [PMID 19185580]
Other statements:
- Mir30a (part of RISC complex) [PMID 23185045]